Organism: Syntrophobacter fumaroxidans (strain DSM 10017 / MPOB)

Sub-pathway: D-glyceraldehyde 3-phosphate and beta-D-fructose 6-phosphate from D-ribose 5-phosphate and D-xylulose 5-phosphate (non-oxidative stage)
Step 2 of 3: Transaldolase, gene tal (Sfum_0051), UniProt A0LEA2, EC 2.2.1.2
  D-sedoheptulose 7-phosphate + D-glyceraldehyde 3-phosphate = D-erythrose 4-phosphate + beta-D-fructose 6-phosphate [RHEA:17053]
  Location: Cytoplasm
  Function: Transaldolase involved in the non-oxidative phase in the pentose phosphate pathway. Catalyzes the reversible conversion of sedoheptulose-7-phosphate and D-glyceraldehyde 3-phosphate into erythrose-4-phosphate and beta-D-fructose 6-phosphate. Transaldolase is important for the balance of metabolites in the pentose-phosphate pathway.
  Evidence for the pathway: by sequence model

Pathway: pentose phosphate pathway (carbohydrate degradation) in Syntrophobacter fumaroxidans (strain DSM 10017 / MPOB).
